Reaction: Very-long-chain trans-2,3-dehydroacyl-CoA + a reduced electron-transfer flavoprotein = an oxidized electron-transfer flavoprotein + a very-long-chain fatty acyl-CoA
Not balanced or not checked.
Compounds:
- Very-long-chain trans-2,3-dehydroacyl-CoA (MNXM163004; keggC:C20879), C26H41N7O17P3S*, charge 0, SMILES [*]CC/C=C/C(=O)SCCNC(=O)CCNC(=O)[C@H](O)C(C)(C)COP(=O)(O)OP(=O)(O)OC[C@H]1O[C@@H](N2C=NC3=C2N=CN=C3N)[C@H](O)[C@@H]1OP(=O)(O)O
- a reduced electron-transfer flavoprotein (MNXM2229; metacycM:ETF-Reduced), C13H13N4O2*, charge 0, SMILES [*]CN1C2=C(C=C(C)C(C)=C2)NC2=C1NC(=O)NC2=O
- an oxidized electron-transfer flavoprotein (MNXM53428; metacycM:ETF-Oxidized), C13H10N4O2*, charge -1, SMILES [*]CN1C2=CC(C)=C(C)C=C2N=C2C(=O)[N-]C(=O)N=C21
- a very-long-chain fatty acyl-CoA (MNXM728070; metacycM:VERY-LONG-CHAIN-FATTY-ACYL-COA), C44H75N7O17P3S*, charge -4, SMILES [*]CCCCCCCCCCCCCCCCCCCCCCC(=O)SCCNC(=O)CCNC(=O)[C@H](O)C(C)(C)COP(=O)([O-])OP(=O)([O-])OC[C@H]1O[C@@H](N2C=NC3=C2N=CN=C3N)[C@H](O)[C@@H]1OP(=O)([O-])[O-]

The same reaction in each source database:
- MetaCyc: a very-long-chain 2,3,4-saturated fatty acyl CoA + an oxidized electron-transfer flavoprotein + H+ => a very-long-chain (2E)-2-enoyl-CoA + a reduced electron-transfer flavoprotein

Names: very-long-chain acyl-CoA dehydrogenase
EC numbers: 1.3.8.9 (very-long-chain acyl-CoA dehydrogenase)
Source identifiers: MetaCyc RXN-13451
MetaNetX MNXR118091
